Possible Homo sapiens genes, matched automatically to the figure's text: ATM, BLM, MRE11, RAD51, DNA2, ATR, ATRIP, XRCC4, SMARCAL1, APTX, PNKP, XRCC1, POLH, XPC, XPA
Possible Mus musculus genes, matched automatically to the figure's text: Atm, Blm, Rad51, Dna2, Atr, Atrip, Xrcc4, Smarcal1, Aptx, Pnkp, Xrcc1, Polh, Xpc, Xpa

Caption: Premature ageing syndromes associated with defects in DNA repair. This schematic shows different human diseases that are associated with defects in the following DNA repair pathways: the HR pathway, the NHEJ pathway, the BER, and NER pathways. Mutations in genes encoding key components of these repair pathways (highlighted in red) and their reduced expression result in a range of progeroid/premature ageing syndromes and cancers. Also shown are the clinical features of these disorders, some of which are common to different defective DNA repair pathways. Figure created using Biorender. [Colour figure can be viewed at wileyonlinelibrary.com]
Paper: DNA repair as a shared hallmark in cancer and ageing. Thomas L. Clarke, et al. Mol Oncol. 2022 Sep;16(18):3352-3379. PMC9490147, F5
Pathway figure: DNA repair as a shared hallmark in cancer and ageing
